TMOD4 (Homo sapiens): relations recorded in Comparative Toxicogenomics Database
Gene-to-gene relations here were derived automatically, often by joining two papers through a shared chemical. They need not mean that one gene acts on the other.

TMOD4 is affected by CGP 52608 [PMID 28238834]; acetylsalicylic acid [PMID 11906190]; aflatoxin B1 [PMID 27153756]; benzo[a]pyrene [PMID 27901495]; bisphenol A [PMID 27178563, 31715268, 32156529, 34947998]; silicon dioxide [PMID 25895662]; testosterone [PMID 19693291, 33359661].
TMOD4 is in a complex with RORA.